Reaction: arachidonate:oxygen 5-oxidoreductase
KEGG reaction R03058

Equation
5(S)-HPETE <=> Leukotriene A4 + H2O

Compounds
H2O (C00001, H2O)
Leukotriene A4 (C00909, C20H30O3)
5(S)-HPETE (C05356, C20H32O4)

Substrate-product pairs
Leukotriene A4 / 5(S)-HPETE (RC00839)

Pathways
Arachidonic acid metabolism (map00590)
Metabolic pathways (map01100)

Enzymes
arachidonate 5-lipoxygenase (EC 1.13.11.34)

Orthologs
arachidonate 5-lipoxygenase (ALOX5, K00461): human ALOX5

Comment
the second step of two-step reaction (see R08527, R01595+R03058)
following after R01595

Cross-references
RHEA: 17964
